Pathway figure: Nutraceutical-mediated signaling pathways underlying some neuroprotective processes
Paper: Comprehensive Review
of Nutraceuticals against Cognitive
Decline Associated with Alzheimer’s Disease. Edwin
E. Reza-Zaldívar, et al. ACS Omega. 2023 Oct 03;8(39):e52755. PMC10552500, F3
Possible Homo sapiens genes, matched automatically to the figure's text: ADAM10, APP, BACE1, BAX, NGF, BDNF, MT-CO2

Caption: Nutraceutical-mediated signaling pathways underlying some neuroprotective processes. The brain accumulation of nutraceuticals leads to the activation of pathways such as the PI3K/Akt signaling pathway, which induces the expression of antiapoptotic genes and downregulates the proapoptotic program. The PI3K/Akt signaling pathway also promotes neurotrophin production (growth factors) and other elements essential in neuronal differentiation, maturation, and survival. On the other hand, the PI3K/Akt signaling pathway modulates the tau hyperphosphorylation ratio, modulating the axon stability and transport. Most nutraceuticals significantly affect the Aβ peptide aggregation, inhibiting the activation of proinflammatory processes and apoptosis and demonstrating their multimodal neuroprotective potential. Up arrows: denote upregulation of activity and expression. Down arrows: denote downregulation of activity and expression. ADAM10 = A disintegrin and metalloproteinase domain-containing protein 10. APP = Amyloid precursor protein. Aβ = Amyloid beta. BACE1 = Beta secretase 1. PSEN1 = Presenilin 1. GFR = Growth factor receptor. TNFR = Tumor necrosis factor receptor. RAGE = Receptor for advanced glycation end products. LTP = Long-term potentiation. GSK-3β = glycogen synthase kinase 3 beta. COX-2 = Prostaglandin-endoperoxide synthase 2. TNFα = Tumor necrosis factor-alpha. iNOS = Inducible nitric oxide synthase. SOD = superoxide dismutase. GSH = Glutathione. GPx = Glutathione peroxidase. BDNF = Brain-derived neurotrophic factor. NGF = Nerve Growth Factor.
